Candidate Homo sapiens genes, from OCR of the figure and alias matching: GABPA, NFE2L2, PSMA1, PSMA2, PSMA3, PSMA4, PSMA5, PSMA6, PSMA7, PSMA8, PSMB1, PSMB10, PSMB2, PSMB3, PSMB4, PSMB5, PSMB6, PSMB7, PSMB8, PSMB9, PSMC1, PSMC2, PSMC3, PSMC4, PSMC5, PSMC6, PSMD1, PSMD10, PSMD11, PSMD12, PSMD13, PSMD14, PSMD2, PSMD3, PSMD4, PSMD5, PSMD6, PSMD7, PSMD8, PSMD9, PSME1, PSME2, PSME3, PSMF1, SEM1, USP5, SOD1, SOD2, SOD3, CUL3, CAT, CRAT, GLYAT, GPX1, GPX2, GPX3, GPX4, GPX5, GPX6, GPX7, GPX8

Caption: Keap1-Nrf2/ARE signaling pathway. Nrf2: nuclear factor E2-related factor 2; ARE: antioxidant response element; sMaf: small Maf; SOD: superoxide dismutase; CAT: catalase; GPx: glutathione peroxidase; BTB: broad -complex-, tramtrack- and bric aà brac; IVR: intervening region; Cul3: Cullin3; OS: oxidative stress
Paper: New Insights into Antioxidant Peptides: An Overview of Efficient Screening, Evaluation Models, Molecular Mechanisms, and Applications. Yuhao Zhang, et al. Antioxidants (Basel). 2024 Feb;13(2). PMC10886007, F1
Pathway figure: Keap1-Nrf2/ARE signaling pathway
